SIKE1 (Homo sapiens): relations recorded in Comparative Toxicogenomics Database

SIKE1 is affected by Lactic Acid [PMID 30851411]; butanal [PMID 26079696]; cobalt dichloride [PMID 19376846]; cyclosporin A [PMID 19770486, 25562108]; doxorubicin [PMID 29803840]; geldanamycin [PMID 26705709]; methotrexate [PMID 24449571]; silicon dioxide [PMID 25351596]; theophylline [PMID 18951874]; thimerosal [PMID 27188386]; torcetrapib [PMID 23228038]; valproic acid [PMID 37505509]; vorinostat [PMID 27188386].